rabphilin-3A
KEGG ortholog K19938
Symbol: RPH3A

[Functional classification]
  KEGG Orthology (KO) > Brite Hierarchies > Protein families: genetic information processing > Membrane trafficking
  Membrane trafficking > Exocytosis > Small GTPases and associated proteins > Rab associated proteins

[Genes in model organisms]
  Homo sapiens (human): RPH3A
  Mus musculus (house mouse): Rph3a
  Drosophila melanogaster (fruit fly): Rph
  Rattus norvegicus (rat): Rph3a
  Danio rerio (zebrafish): rph3aa, rph3ab

[References]
  Handley MT and Burgoyne RD. The Rab27 effector Rabphilin, unlike Granuphilin and Noc2, rapidly exchanges between secretory granules and cytosol in PC12 cells. Biochem Biophys Res Commun 373:275-81 (2008) doi:10.1016/j.bbrc.2008.06.043
